MET: innate immunity interactions
Curated in InnateDB. Organism: Homo sapiens.

CTNNB1 physically interacts with MET (physical interaction). coimmunoprecipitation, epithelial cell, mammary gland, PMID 16909210
MET interacts with FOXC2 (physical association; MET dna). chromatin immunoprecipitation assay, epithelial cell, colorectal cancer cell line, PMID 25381815
MET interacts with Sp1 (physical association; MET dna). electrophoretic mobility supershift assay, epithelial cell, renal medulla, PMID 12569082
MET interacts with Sp3 (physical association; MET dna). electrophoretic mobility supershift assay, epithelial cell, renal medulla, PMID 12569082
MET physically interacts with CDH1 (physical interaction). coimmunoprecipitation, epithelial cell, mammary gland, PMID 16909210
Phosphorylation of CDH1 by MET (phosphorylation; MET as enzyme, CDH1 as enzyme target). coimmunoprecipitation, epithelial cell, breast adenocarcinoma cell line, PMID 16909210